One subsystem of Published model iJS747, a genome-scale metabolic model of Geobacter sulfurreducens PCA: 55 reactions and 133 genes.
The model file names no subsystems; reactions are grouped by the subsystem or pathway that their identifiers have in BiGG, VMH, KEGG or MetaCyc, so a group may be only a fragment of its pathway.

- ac [extracellular] + h [extracellular] <=> ac [cytoplasm] + h [cytoplasm]. acetate transport in/out via proton symport, encoded by GSU1068 or GSU2352 or GSU1070.
- antim [cytoplasm] => antim [extracellular]. antimonite  transporter via uniport, encoded by GSU2954 or GSU1411.
- arsna [cytoplasm] => arsna [extracellular]. Arsenate transporter, encoded by GSU2954 or GSU1411.
- arsni2 [cytoplasm] => arsni2 [extracellular]. arsenite transporter via uniport, encoded by GSU2954 or GSU1411.
- atp [cytoplasm] + ca2 [cytoplasm] + h2o [cytoplasm] => adp [cytoplasm] + ca2 [extracellular] + h [cytoplasm] + pi [cytoplasm]. calcium efflux  via ABC system (EC 3.6.3, 3.6.3.8), encoded by GSU1678.
- cit [extracellular] + h [extracellular] <=> cit [cytoplasm] + h [cytoplasm]. citrate transport in/out via proton symport, no gene assigned.
- cl [extracellular] <=> cl [cytoplasm]. chlorideion transport out via diffusion, encoded by GSU2363.
- cobalt2 [cytoplasm] <=> cobalt2 [extracellular]. cobalt transport in/out via permease (no H+), encoded by GSU3322 or GSU0853 or GSU1399 or GSU2282.
- atp [cytoplasm] + cu2 [extracellular] + h2o [cytoplasm] => adp [cytoplasm] + cu2 [cytoplasm] + h [cytoplasm] + pi [cytoplasm]. Copper transport via ABC system (EC 3.6.3.4), encoded by GSU2452.
- h [extracellular] + lac-D [extracellular] <=> h [cytoplasm] + lac-D [cytoplasm]. D-lactate transport via proton symport, encoded by GSU1622 or GSU0226.
- atp [cytoplasm] + fe2 [extracellular] + h2o [cytoplasm] => adp [cytoplasm] + fe2 [cytoplasm] + h [cytoplasm] + pi [cytoplasm]. iron (II) transport via ABC system, encoded by GSU1380 or GSU3268.
- for [extracellular] + h [extracellular] <=> for [cytoplasm] + h [cytoplasm]. formate transport in via proton symport, encoded by GSU0234.
- for [cytoplasm] + 3 h [cytoplasm] + mqn7 [cytoplasm] => co2 [cytoplasm] + 2 h [extracellular] + mql7 [cytoplasm]. Formate Dehydrogenase (menaquinone-7: 2 protons), encoded by GSU0779 and GSU0778 and GSU0777 and GSU0880 and GSU0780.
- 2 ficytcc [cytoplasm] + mql7 [cytoplasm] => 2 focytcc [cytoplasm] + h [cytoplasm] + h [extracellular] + mqn7 [cytoplasm]. cytochrome-c reductase (menaquinol 7: 1 protons), no gene assigned.
- h2 [extracellular] + 2 h [cytoplasm] + mqn7 [cytoplasm] => 2 h [extracellular] + mql7 [cytoplasm]. hydrogen dehydrogenase menquinone (2 H+), encoded by (GSU0121 and GSU0123 and GSU0120 and GSU0122) or (GSU0783 and GSU0785 and GSU0784 and GSU0782).
- 2 h [cytoplasm] + 3 mql7 [cytoplasm] + no2 [extracellular] => 2 h2o [extracellular] + 3 mqn7 [cytoplasm] + nh4 [extracellular]. Nitrite Reductase, encoded by GSU3154 and GSU3155.
- 3 h [cytoplasm] + mqn7 [cytoplasm] + nadph [cytoplasm] => 2 h [extracellular] + mql7 [cytoplasm] + nadp [cytoplasm]. NADPH dehydrogenase (Menaquinone 7 & 2 protons), encoded by GSU0510 and GSU0509.
- mql7 [cytoplasm] + ss [extracellular] => 2 h2s [extracellular] + h [cytoplasm] + mqn7 [cytoplasm]. Polysulfide reductase (2 proton), encoded by GSU0089 and GSU0088 and GSU0087 and GSU0092 and GSU0085 and GSU0091 and GSU0090.
- atp [cytoplasm] + gln-L [extracellular] + h2o [cytoplasm] => adp [cytoplasm] + gln-L [cytoplasm] + h [cytoplasm] + pi [cytoplasm]. L-glutamine transport via ABC system (EC 3.6.3.21), encoded by GSU3404 or GSU3405 or GSU2649 or GSU3406 or GSU2650 or GSU2651.
- atp [cytoplasm] + gthrd [cytoplasm] + h2o [cytoplasm] => adp [cytoplasm] + gthrd [extracellular] + h [cytoplasm] + pi [cytoplasm]. Glutathione export via ABC system, encoded by GSU1216 and GSU1215.
- h2o [extracellular] <=> h2o [cytoplasm]. H2O transport via diffusion, no gene assigned.
- h2 [cytoplasm] <=> h2 [extracellular]. hydrogen transport, no gene assigned.
- atp [cytoplasm] + h2o [cytoplasm] + ile-L [extracellular] => adp [cytoplasm] + h [cytoplasm] + ile-L [cytoplasm] + pi [cytoplasm]. L-isoleucine transport via ABC system, encoded by (GSU1735 and GSU1733 and GSU1734 and GSU1732 and GSU1731 and GSU1730) or (GSU3394 and GSU3393 and GSU3392 and GSU3401 and GSU3391) or (GSU2008 and GSU2005 and GSU2007 and GSU2009 and GSU2006).
- h [extracellular] + lac-L [extracellular] <=> h [cytoplasm] + lac-L [cytoplasm]. L-lactate reversible transport via proton symport, encoded by GSU1622 or GSU0226.
- atp [cytoplasm] + h2o [cytoplasm] + leu-L [extracellular] => adp [cytoplasm] + h [cytoplasm] + leu-L [cytoplasm] + pi [cytoplasm]. L-leucine transport via ABC system, encoded by (GSU1735 and GSU1733 and GSU1734 and GSU1732 and GSU1731 and GSU1730) or (GSU3394 and GSU3393 and GSU3392 and GSU3401 and GSU3391) or (GSU2008 and GSU2005 and GSU2007 and GSU2009 and GSU2006).
- mg2 [cytoplasm] <=> mg2 [extracellular]. magnesium transport in/out via permease (no H+), encoded by GSU3322 or GSU1399.
- atp [cytoplasm] + h2o [cytoplasm] + mn2 [extracellular] => adp [cytoplasm] + h [cytoplasm] + mn2 [cytoplasm] + pi [cytoplasm]. manganese transport via ABC system (EC 3.6.3.35), encoded by GSU2984 or GSU2986 or GSU2985.
- atp [cytoplasm] + h2o [cytoplasm] + mobd [extracellular] => adp [cytoplasm] + h [cytoplasm] + mobd [cytoplasm] + pi [cytoplasm]. molybdate transport via ABC system (EC 3.6.3.29), encoded by GSU2960 and GSU2962 and GSU2964 and GSU2961.
- atp [cytoplasm] + h2o [cytoplasm] + pi [extracellular] => adp [cytoplasm] + h [cytoplasm] + 2 pi [cytoplasm]. phosphate transport via ABC system (EC 3.6.3.27), encoded by GSU1098 and GSU1096 and GSU1099 and GSU1097.
- h [extracellular] + pi [extracellular] <=> h [cytoplasm] + pi [cytoplasm]. phosphate transport in/out via proton symporter, encoded by GSU0389.
- h2o [cytoplasm] + ppi [cytoplasm] => h [extracellular] + 2 pi [cytoplasm]. inorganic diphosphatase (one proton translocation) (EC 3.6.1.1), encoded by GSU3291.
- h [extracellular] + so4 [extracellular] => h [cytoplasm] + so4 [cytoplasm]. sulfate transport in via proton symport, encoded by GSU2312.
- fum [extracellular] + succ [cytoplasm] <=> fum [cytoplasm] + succ [extracellular]. dicarboyxlic acid transporter (succinate:fumarate), encoded by GSU2751.
- atp [cytoplasm] + h2o [cytoplasm] + so4 [extracellular] => adp [cytoplasm] + h [cytoplasm] + pi [cytoplasm] + so4 [cytoplasm]. sulfate transport via ABC system (EC 3.6.3.25), encoded by GSU2951 or GSU1346 or GSU1347 or GSU1348 or GSU2950 or GSU1349.
- atp [cytoplasm] + h2o [cytoplasm] + tsul [extracellular] => adp [cytoplasm] + h [cytoplasm] + pi [cytoplasm] + tsul [cytoplasm]. thiosulfate transport via ABC system (EC 3.6.3.25), encoded by GSU1346 or GSU1347 or GSU1348 or GSU1349.
- h [extracellular] + ura [extracellular] => h [cytoplasm] + ura [cytoplasm]. uracil transport in via proton symport, encoded by GSU0932.
- atp [cytoplasm] + h2o [cytoplasm] + val-L [extracellular] => adp [cytoplasm] + h [cytoplasm] + pi [cytoplasm] + val-L [cytoplasm]. L-valine transport via ABC system, encoded by (GSU1735 and GSU1733 and GSU1734 and GSU1732 and GSU1731 and GSU1730) or (GSU3394 and GSU3393 and GSU3392 and GSU3401 and GSU3391) or (GSU2008 and GSU2005 and GSU2007 and GSU2009 and GSU2006).
- h [extracellular] + val-L [extracellular] <=> h [cytoplasm] + val-L [cytoplasm]. L-valine transport in/out via proton symport, encoded by GSU0768.
- atp [cytoplasm] + h2o [cytoplasm] + wo4 [extracellular] <=> adp [cytoplasm] + h [cytoplasm] + pi [cytoplasm] + wo4 [cytoplasm]. tungstate transporter, encoded by GSU2700 and GSU2701 and GSU2702.
- atp [cytoplasm] + cd2 [cytoplasm] + h2o [cytoplasm] => adp [cytoplasm] + cd2 [extracellular] + h [cytoplasm] + pi [cytoplasm]. cadmium transport out via ABC system (EC 3.6.3.3, 3.6.3.46), encoded by GSU2325 or GSU2147.
- atp [cytoplasm] + cd2 [extracellular] + h2o [cytoplasm] => adp [cytoplasm] + cd2 [cytoplasm] + h [cytoplasm] + pi [cytoplasm]. cadmium transport in via ABC system (EC 3.6.3.46), encoded by GSU2325 or GSU2147.
- cd2 [cytoplasm] + h [extracellular] + k [extracellular] => cd2 [extracellular] + h [cytoplasm] + k [cytoplasm]. cadminum transport out via antiport, encoded by (GSU0830 and GSU0828 and GSU0829) or (GSU1332 and GSU1331 and GSU1330) or GSU0487 or (GSU3399 and GSU3400 and GSU3398) or (GSU2136 and GSU2137 and GSU2135).
- h [extracellular] + k [extracellular] <=> h [cytoplasm] + k [cytoplasm]. potassium transport in/out via proton symport, encoded by GSU1204 or GSU0527 or GSU3346 or GSU2759 or GSU2350 or GSU2485 or GSU1016.
- k [cytoplasm] + nh4 [extracellular] => k [extracellular] + nh4 [cytoplasm]. ammonium transport out via K+ antiport, encoded by GSU1221 or GSU0940.
- cobalt2 [cytoplasm] + h [extracellular] + k [extracellular] => cobalt2 [extracellular] + h [cytoplasm] + k [cytoplasm]. cobalt transport out via proton antiporter, encoded by (GSU0830 and GSU0828 and GSU0829) or (GSU1332 and GSU1331 and GSU1330) or GSU0487 or (GSU3399 and GSU3400 and GSU3398) or (GSU2136 and GSU2137 and GSU2135).
- atp [cytoplasm] + h2o [cytoplasm] + k [extracellular] => adp [cytoplasm] + h [extracellular] + k [cytoplasm] + pi [cytoplasm]. H+/K+-exchanging ATPase, encoded by GSU2480 and GSU2482 and GSU2481.
- h [extracellular] + k [extracellular] + zn2 [cytoplasm] => h [cytoplasm] + k [cytoplasm] + zn2 [extracellular]. zinc transport out via antiport, encoded by (GSU0830 and GSU0828 and GSU0829) or (GSU1332 and GSU1331 and GSU1330) or GSU0487 or (GSU3399 and GSU3400 and GSU3398) or (GSU2136 and GSU2137 and GSU2135).
- atp [cytoplasm] + h2o [cytoplasm] + zn2 [extracellular] => adp [cytoplasm] + h [cytoplasm] + pi [cytoplasm] + zn2 [cytoplasm]. zinc transport in via ABC system, encoded by GSU2984 or GSU2986 or GSU2985.
- atp [cytoplasm] + cys-L [extracellular] + h2o [cytoplasm] => adp [cytoplasm] + cys-L [cytoplasm] + h [cytoplasm] + pi [cytoplasm]. L-cysteine transport via ABC system (EC 3.6.3.21), encoded by GSU0799 or GSU0798 or GSU0800.
- atp [cytoplasm] + cys-L [cytoplasm] + h2o [cytoplasm] => adp [cytoplasm] + cys-L [extracellular] + h [cytoplasm] + pi [cytoplasm]. L-cysteine export via ABC system, encoded by GSU1216 and GSU1215.
- h [extracellular] + na1 [cytoplasm] <=> h [cytoplasm] + na1 [extracellular]. sodium transport in/out via proton antiport (one H+), encoded by GSU1203 or GSU2303 or GSU2338 or GSU0261 or GSU2343.
- 3 na1 [extracellular] + pi [extracellular] <=> 3 na1 [cytoplasm] + pi [cytoplasm]. phosphate transport in/out via three Na+ symporter, encoded by GSU1742.
- na1 [extracellular] + pro-L [extracellular] <=> na1 [cytoplasm] + pro-L [cytoplasm]. L-proline:Na+ symporter, encoded by GSU0518.
- atp [cytoplasm] + h2o [cytoplasm] + ni2 [extracellular] => adp [cytoplasm] + h [cytoplasm] + ni2 [cytoplasm] + pi [cytoplasm]. nickel transport via ABC system (EC 3.6.3.24), encoded by GSU2623 or GSU1435 or GSU1433 or GSU1434 or GSU2624.
- ni2 [cytoplasm] <=> ni2 [extracellular]. nickel transport in/out via permease (no H+), encoded by GSU3322 or GSU1399.

Genes: GSU1068, GSU2352, GSU1070, GSU2954, GSU1411, GSU1678, GSU2325, GSU2147, GSU0830, GSU0828, GSU0829, GSU1332, GSU1331, GSU1330, GSU0487, GSU3399, GSU3400, GSU3398, GSU2136, GSU2137, GSU2135, GSU2363, GSU3322, GSU0853, GSU1399, GSU2282, GSU2452, GSU0799, GSU0798, GSU0800, GSU1216, GSU1215, GSU1622, GSU0226, GSU0779, GSU0778, GSU0777, GSU0880, GSU0780, GSU1380, GSU3268, GSU0234, GSU3404, GSU3405, GSU2649, GSU3406, GSU2650, GSU2651, GSU0121, GSU0123, GSU0120, GSU0122, GSU0783, GSU0785, GSU0784, GSU0782, GSU1735, GSU1733, GSU1734, GSU1732, GSU1731, GSU1730, GSU3394, GSU3393, GSU3392, GSU3401, GSU3391, GSU2008, GSU2005, GSU2007, GSU2009, GSU2006, GSU1204, GSU0527, GSU3346, GSU2759, GSU2350, GSU2485, GSU1016, GSU2480, GSU2482, GSU2481, GSU2984, GSU2986, GSU2985, GSU2960, GSU2962, GSU2964, GSU2961, GSU0510, GSU0509, GSU1203, GSU2303, GSU2338, GSU0261, GSU2343, GSU1221, GSU0940, GSU2623, GSU1435, GSU1433, GSU1434, GSU2624, GSU3154, GSU3155, GSU1098, GSU1096, GSU1099, GSU1097, GSU0389, GSU1742, GSU3291, GSU0518, GSU0089, GSU0088, GSU0087, GSU0092, GSU0085, GSU0091, GSU0090, GSU2312, GSU2751, GSU2951, GSU1346, GSU1347, GSU1348, GSU2950, GSU1349, GSU0932, GSU0768, GSU2700, GSU2701, GSU2702

Subsystem: Transport